Organism: Homo sapiens
Source: CORUM
Cell line: LNCaP cells
Purification: coimmunoprecipitation; gst pull down
Reference: PMID 17170703

Subunits (2):
- AR (androgen receptor): Androgen receptor
- CASP8 (caspase 8): Caspase-8

Complex: AR-CASP8 complex
The proapoptotic caspase-8 represses androgen receptor (AR)-dependent gene expression. It does this by disrupting AR N/C interaction and inhibiting androgen-induced AR nuclear localization. Caspase-8 does not depend on its apoptotic protease activity to exert these functions. Caspase-8 interacts directly with the AR NTD FXXLF and WXXLF sequences, and mutations of these AR motifs prevent its repressive effect on AR-mediated transcription. In addition, knockdown of caspase-8 by RNA interference specifically affects the androgen-dependent expression of AR-targeting genes.
Functions: cellular response to hormone stimulus
Drugs: Casp8 was co-immunoprecipitated with AR and AR was co-immunoprecipitated with Casp8 from the whole-cell extract made from LNCaP cells grown in the presence of (the non-FDA approved drug) Metribolone (R1881) (PMID: 17170703). In the absence of ligand, no Casp8–AR interaction was detected. However, CASP8 inhibits AR-dependent gene expression by inhibiting androgen-induced AR nuclear localization.
